Schematic view of Ras- and calcineurin-dependent pathways in T cells
RasGRF2, a Guanosine Nucleotide Exchange Factor for Ras GTPases, Participates in T-Cell Signaling Responses . Sergio Ruiz, et al. Mol Cell Biol. 2007 Dec;27(23):8127-8142. PMC2169177, F10

A schematic view of Ras- and calcineurin-dependent pathways in T cells. The known components of the combined pathway are shown in black. The new pathway described in this work is shown in blue. The main second messengers are indicated in green. Negative regulators of T-cell signaling operating in this pathway are shown in red. Thicker arrows highlight the prevalence of the Vav1/RasGRP1 pathway over the rest of signaling connections presented in this figure. For the sake of simplicity, we have not included adaptor proteins and kinases involved in the pathway. Likewise, we have omitted other transcriptional factors that cooperate in the transcription of NF-AT-regulated genes. The direct connection between Rac1 and RasGRP1 is based on previous observations indicating that the polymerization of F-actin by Rac1 contributes to the translocation of RasGRP family members to the plasma membrane (, ). Other regulatory points are discussed in the main text.

Automatic matches of the figure's words to Homo sapiens gene names (unchecked): ZAP70, RASGRF2, VAV1, RAC1, RASGRP1, SOST, CD69, IL2
